Curated lipid reactions of one Homo sapiens enzyme (SwissLipids):

- H2O + 1,2-diacyl-sn-glycero-3-phospho-1D-myo-inositol-4,5-bisphosphate => 1D-myo-inositol 1,4,5-trisphosphate + 1,2-diacyl-sn-glycerol + H+ [RHEA:33180]

This is PLCE1 (1-phosphatidylinositol 4,5-bisphosphate phosphodiesterase epsilon-1, Q9P212), Homo sapiens.